Curated chemical-gene interactions, Comparative Toxicogenomics Database
Organism: Mus musculus

Interactions in context:
- [APP protein mutant form co-treated with PSEN1 protein mutant form co-treated with PF-06840003] results in decreased abundance of the compound (PMID 39172838)

Effects on cell and tissue processes:
- [the compound co-treated with enterotoxin B, staphylococcal] affects apoptotic process, in T-Lymphocytes, Cells, Cultured (PMID 32872332)
- [[Dronabinol co-treated with enterotoxin B, staphylococcal] affects carnitine metabolic process] which affects the abundance of the compound, in Serum (PMID 32872332)
- [Heroin affects carnitine metabolic process] which results in increased abundance of the compound, in Liver (PMID 36502556)
- [procymidone affects carnitine metabolic process] which results in decreased abundance of the compound, in Blood (PMID 33246813)
- [tetrachloroisophthalonitrile affects carnitine metabolic process] which results in decreased abundance of the compound, in Blood (PMID 33246813)
- [[tetrachloroisophthalonitrile co-treated with procymidone] affects carnitine metabolic process] which results in decreased abundance of the compound, in Blood (PMID 33246813)
- the compound inhibits the reaction [enterotoxin B, staphylococcal results in increased cell population proliferation], in T-Lymphocytes, Cells, Cultured (PMID 32872332)
- [triptolide affects regulation of metabolic process] which results in increased abundance of the compound, in Liver (PMID 32835833)
- [the compound co-treated with enterotoxin B, staphylococcal] affects regulation of mitochondrial membrane potential, in T-Lymphocytes, Cells, Cultured, Mitochondrial Membranes (PMID 32872332)

Compound: propionylcarnitine (MeSH C003223)
